Reaction: (2E,8Z,11Z,14Z,17Z)-eicosapentaenoyl-CoA (MNXM145823) + H2O (WATER) = (3R)-hydroxy-(8Z,11Z,14Z,17Z)-eicosatetraenoyl-CoA (MNXM145828)
Mass and charge balanced.
Compounds:
- (2E,8Z,11Z,14Z,17Z)-eicosapentaenoyl-CoA (MNXM145823; chebi:76458), C41H60N7O17P3S, charge -4, SMILES CC/C=C\C/C=C\C/C=C\C/C=C\CCCC/C=C/C(=O)SCCNC(=O)CCNC(=O)[C@H](O)C(C)(C)COP(=O)([O-])OP(=O)([O-])OC[C@H]1O[C@@H](N2C=NC3=C2N=CN=C3N)[C@H](O)[C@@H]1OP(=O)([O-])[O-]
- H2O (WATER; mnx:WATER), H2O, charge 0, SMILES [H]O[H]
- (3R)-hydroxy-(8Z,11Z,14Z,17Z)-eicosatetraenoyl-CoA (MNXM145828; chebi:76457), C41H62N7O18P3S, charge -4, SMILES CC/C=C\C/C=C\C/C=C\C/C=C\CCCC[C@@H](O)CC(=O)SCCNC(=O)CCNC(=O)[C@H](O)C(C)(C)COP(=O)([O-])OP(=O)([O-])OC[C@H]1O[C@@H](N2C=NC3=C2N=CN=C3N)[C@H](O)[C@@H]1OP(=O)([O-])[O-]

The same reaction in each source database:
- MetaCyc: (3R,8Z,11Z,14Z,17Z)-3-hydroxyicosatetraenoyl-CoA => (2E,8Z,11Z,14Z,17Z)-icosapentaenoyl-CoA + H2O
- Rhea: (3R)-hydroxy-(8Z,11Z,14Z,17Z)-eicosatetraenoyl-CoA = (2E,8Z,11Z,14Z,17Z)-eicosapentaenoyl-CoA + H2O
- ModelSEED: (3R,8Z,11Z,14Z,17Z)-3-hydroxyicosa-8,11,14,17-tetraenoyl-CoA = H2O + (2E,8Z,11Z,14Z,17Z)-icosa-2,8,11,14,17-pentaenoyl-CoA

Names: very-long-chain (3R)-3-hydroxyacyl-CoA dehydratase
EC numbers: 4.2.1.134 (very-long-chain (3R)-3-hydroxyacyl-CoA dehydratase)
Source identifiers: MetaCyc RXN-16021, Rhea 39451, ModelSEED rxn47260
MetaNetX MNXR119779
